Regulon: HrcA regulon
Species: Brachybacterium faecium DSM 4810
Database: RegPrecise 3
Biological process: Heat shock response
Effector: Heat shock
Regulator family: HrcA
Regulator locus tag: Bfae_17300
Regulog: HrcA - Micrococcineae
Regulator type: Transcription factor
Regulation mode: repressor
Size: 6 genes in 3 operons
Method: comparative genomics reconstruction; positions are relative to the first gene's start codon

Regulated operons:
Operon groL2
  Sites: TTAGCACTCTCCGCCGTCGAGTGCTTA at -246 (score 6.3); CTGGCACTCGTGGATCGAGAGTGACAG at -212 (score 5.6)
  groL2 (Bfae_07610): Heat shock protein 60 family chaperone GroEL
Operon groS-groL
  Sites: TTAGCACTCGTGTTGCGTGAGTGCCAG at -182 (score 6.3); TTGGCAGTCGACGGCCGAGAGTGCCAG at -132 (score 6.1)
  groS (Bfae_08630): Heat shock protein 60 family co-chaperone GroES
  groL (Bfae_08640): Heat shock protein 60 family chaperone GroEL
Operon hrcA-dnaJ-rsmE
  Site: TTGGCACCTGGCACGGCAGAGTGCCAG at -98 (score 6)
  hrcA (Bfae_17300): Heat shock response transcriptional regulator HrcA, HrcA family
  dnaJ (Bfae_17290): Chaperone protein DnaJ
  rsmE (Bfae_17280): 16S ribosomal RNA methyltransferase
